Left side:
- 2-deoxy-D-glucose 6-phosphate [2-deoxy-D-glucopyranose 6-phosphate(2−)]: CHEBI:84760; formula C6H11O8P, charge -2; SMILES O=P([O-])([O-])OC[C@H]1OC(O)C[C@@H](O)[C@@H]1O
- NADP(+) [NADP(3−)]: CHEBI:58349; formula C21H25N7O17P3, charge -3; SMILES NC(=O)c1ccc[n+]([C@@H]2O[C@H](COP(=O)([O-])OP(=O)([O-])OC[C@H]3O[C@@H](n4cnc5c(N)ncnc54)[C@H](OP(=O)([O-])[O-])[C@@H]3O)[C@@H](O)[C@H]2O)c1
Right side:
- 2-deoxy-6-phospho-D-glucono-1,5-lactone [2-deoxy-6-O-phosphonato-D-glucono-1,5-lactone(2−)]: CHEBI:145420; formula C6H9O8P, charge -2; SMILES O=C1C[C@@H](O)[C@H](O)[C@@H](COP(=O)([O-])[O-])O1
- NADPH [NADPH(4−)]: CHEBI:57783; formula C21H26N7O17P3, charge -4; SMILES NC(=O)C1=CN([C@@H]2O[C@H](COP(=O)([O-])OP(=O)([O-])OC[C@H]3O[C@@H](n4cnc5c(N)ncnc54)[C@H](OP(=O)([O-])[O-])[C@@H]3O)[C@@H](O)[C@H]2O)C=CC1
- H(+) [hydron]: CHEBI:15378; formula H, charge 1; SMILES [H+]
Reaction SMILES (left to right): O=P([O-])([O-])OC[C@H]1OC(O)C[C@@H](O)[C@@H]1O.NC(=O)C1=CC=C[N+]([C@@H]2O[C@H](COP(=O)([O-])OP(=O)([O-])OC[C@H]3O[C@@H](N4C=NC5=C4N=CN=C5N)[C@H](OP(=O)([O-])[O-])[C@@H]3O)[C@@H](O)[C@H]2O)=C1>>O=C1C[C@@H](O)[C@H](O)[C@@H](COP(=O)([O-])[O-])O1.NC(=O)C1=CN([C@@H]2O[C@H](COP(=O)([O-])OP(=O)([O-])OC[C@H]3O[C@@H](N4C=NC5=C4N=CN=C5N)[C@H](OP(=O)([O-])[O-])[C@@H]3O)[C@@H](O)[C@H]2O)C=CC1.[H+]
Status: approved, chemically balanced.

Enzymes curated in Swiss-Prot (3 proteins, 3 organisms):
- Mus musculus (Mouse): H6pd, GDH/6PGL endoplasmic bifunctional protein (Q8CFX1; physiological direction left-to-right; experimental; PMID:12831846, PMID:18222920, PMID:4169027)
- Homo sapiens (Human): H6PD, GDH/6PGL endoplasmic bifunctional protein (O95479; physiological direction left-to-right; by similarity)
- Oryctolagus cuniculus (Rabbit): H6PD, GDH/6PGL endoplasmic bifunctional protein (P56201; physiological direction left-to-right; by similarity)

Literature: PMID:4169027, PMID:12831846

These participants make up RHEA:62068: 2-deoxy-D-glucose 6-phosphate + NADP(+) = 2-deoxy-6-phospho-D-glucono-1,5-lactone + NADPH + H(+)
Gene Ontology function: GO:0004090 carbonyl reductase (NADPH) activity
Specific form of: a secondary alcohol + NADP(+) = a ketone + NADPH + H(+) (RHEA:19257)
